Organism: Homo sapiens
Source: CORUM
Cell line: In vitro
Purification: anti tag coimmunoprecipitation
Reference: PMID 20871616

Subunits (2):
- PALB2 (partner and localizer of BRCA2): Partner and localizer of BRCA2
- RAD51 (RAD51 recombinase): DNA repair protein RAD51 homolog 1

Complex: PALB2-RAD51 complex
PALB2 enhances RAD51’s ability to form the D loop as part of homologous recombination repair of DNA double-strand breaks.
Functions: DNA repair
